MNXR138786: Retinyl ester hydrolase

Reaction: all-trans-retinol + R total 2 position = Fatty acid retinol + H2O
Not balanced or not checked.
Compounds:
- all-trans-retinol (MNXM1363773; chebi:17336), C20H30O, charge 0, SMILES CC1=C(/C=C/C(C)=C/C=C/C(C)=C/CO)C(C)(C)CCC1
- R total 2 position (MNXM739609; biggM:Rtotal2), CO2*, charge -1, SMILES [*]C(=O)[O-]
- Fatty acid retinol (MNXM6266; biggM:retfa)
- H2O (WATER; mnx:WATER), H2O, charge 0, SMILES [H]O[H]

The same reaction in each source database:
- BiGG RETH (Retinyl ester hydrolase): H+ + R total 2 position + All-trans-Retinol = H2O H2O + Fatty acid retinol
- BiGG RETHe (Retinyl ester hydrolase, extracellular): H+ + R total 2 position + All-trans-Retinol = H2O H2O + Fatty acid retinol
